MNXR105393: Mitochondrial Carrier (MC)

Reaction: 2-oxoglutarate [side 1] + succinate [side 2] = 2-oxoglutarate [side 2] + succinate [side 1]
Mass and charge balanced. Transport between compartments.
EC numbers: 2.A.29.2.2

The same reaction in each source database:
- BiGG r0819 (Mitochondrial Carrier (MC)): Succinate [cytosol] + 2-Oxoglutarate [mitochondrion] = 2-Oxoglutarate [cytosol] + Succinate [mitochondrion]
- Rhea 71595: succinate(in) + 2-oxoglutarate(out) = succinate(out) + 2-oxoglutarate(in)
- VMH r0819: 2-Oxoglutarate [cytosol] + Succinate [mitochondrion] => 2-Oxoglutarate [mitochondrion] + Succinate [cytosol]
